Pathway: protoheme biosynthesis
Organism: Yersinia pseudotuberculosis serotype I (strain IP32953)

Class: Porphyrin-containing compound metabolism

Sub-pathway: protoheme from protoporphyrin-IX
Step 1 of 1: Ferrochelatase, gene hemH (YPTB0997), UniProt Q05338, EC 4.98.1.1
  heme b + 2 H(+) = protoporphyrin IX + Fe(2+) [RHEA:22584]
  Location: Cytoplasm
  Evidence for the pathway: by sequence model
